# LGMN (legumain)

Organism: Homo sapiens
Source: PhosphoSitePlus regulatory sites

Modified sites with a known effect (1):
- S226 phosphorylation: CYYDEKRsTYLGDWY | domain Peptidase_C13 | function: enzymatic activity, induced | note: AD Pathologies in Young 3xTg mice, stimulating cognitive dysfunction | PMID 28826672

Protein type: EC 3.4.22.34; Protease
UniProt: Q99538
